Pathway figure: Striatal cAMP levels: A key pathway in the treatment of hyperkinetic movement disorders
Paper: Modulation of striatal cAMP levels: A key pathway in the treatment of hyperkinetic movement disorders. Ruiyi Yuan, et al. iScience. 2026 Feb 20;29(2). PMC12876317, F7
Text mining of the figure suggests these Homo sapiens genes: DRD1, ADCY5, ADORA2A, ATP8A2, PRKAR1A, PRKAR1B, PRKAR2A, PRKAR2B, PRKACA, PRKACB, PRKACG, SPN, DEAF1, PPP1R9B, CAMP

Caption: Overview of the molecular effects of MxMD-ADCY5 and proposed model for consequences on motor symptoms with and without A2AR antagonist treatmentIn the control situation, AC5 (faded dark blue) converts ATP to cAMP upon an equilibrated regulation by Gαolf and Gαi/o. cAMP triggers the activation of PKA, which phosphorylates downstream targets. The phosphorylation level of these downstream effectors controls an appropriate balance between the direct (light blue background) and indirect (light pink background) pathways, leading to normal motor performances. In MxMD-ADCY5, the mutated AC5 (bright blue) is associated with (i) an increased activity after Gαolf-mediated stimulation (thick black arrows) presumably through interfering with the Gβγ binding site; (ii) a negative feedback, which downregulates the protein levels of A2AR, Gαolf, and AC5 itself; (iii) an increased phosphorylation of PKA targets; (iv) abnormal movements and/or poor motor performance due to the disruption of the balance between the direct and indirect pathways. Treatment with A2AR antagonists (caffeine or istradefylline) rescues the molecular and motor phenotypes in MxMD-ADCY5. The excessive activity of the mutated AC5 after Gαolf-mediated stimulation is circumscribed in iSPNs (thinner black arrows in light pink background). cAMP production and phosphorylation level of PKA targets are decreased as well in iSPNs. Restoration of balance between the direct and indirect pathways improves the motor phenotype.Abbreviations: AC5, adenylyl cyclase 5; D1R, dopamine receptor D1; D2R, dopamine receptor D2; A1R, adenosine A1 receptor; A2AR, adenosine A2A receptor; Gαi/o, G protein subunit alpha i/o; Gαolf, Golf protein subunit alpha; PKA, cAMP-dependent protein kinase A
